Curated chemical-gene interactions, Comparative Toxicogenomics Database
Organism: Mus musculus

The compound results in increased expression of protein:
- Il12b (PMID 16291660)

Interactions in context:
- the compound results in increased expression of [IL12A protein binds to IL12B protein] (PMID 16291660)

Compound: Cytotoxins (MeSH D003603)
